# Radium Ra 223 dichloride (USAN)
KEGG drug D10398
Also called: Xofigo (TN)

Properties
- Formula: RaCl2
- Exact mass: 292.9562
- Mol weight: 296.90

Efficacy
- Antineoplastic, Radioactive agent

Diseases
- Prostate cancer, castration-resistant

Targets
- DNA

Classification
- Anatomical Therapeutic Chemical (ATC) classification > V VARIOUS > V10 THERAPEUTIC RADIOPHARMACEUTICALS > V10X OTHER THERAPEUTIC RADIOPHARMACEUTICALS > V10XX Various therapeutic radiopharmaceuticals > V10XX03 Radium (223Ra) dichloride
- Therapeutic category of drugs in Japan > 4  Agents affecting cellular function > 42  Antineoplastics > 429  Miscellaneous > 4291  Other Antitumors
- New drug approvals in the USA [br08319.html] > New molecular entities and new therapeutic biological products
- New drug approvals in Europe [br08329.html] > European public assessment reports (EPAR) authorised medicine
- New drug approvals in Japan [br08318.html] > Drugs with new active ingredients
- New drug approvals in the USA, Europe and Japan [br08328.html] > Approval dates by FDA, EMA and PMDA

Comment
- Therapeutic category: 4291
- ATC code: V10XX03
- Product: D10398<JP/US>

Cross-references
- CAS: 444811-40-9
- PubChem: 172232491
